YRF1-2 (SGD:S000000992)
GO-CAM causal activity model. Organism: Saccharomyces cerevisiae S288C.

Annotated activities:
- YRF1-2 has DNA helicase activity [direct assay: PMID 9837911]
- YRF1-2 acts in telomere maintenance via recombination [genetic interaction: PMID 9837911]
Other statements:
- YRF1-2 (located in nucleus) [curator inference: PMID 9837911]